1 alpha-hydroxyergocalciferol
Bos taurus, Comparative Toxicogenomics Database, MeSH C042533

1 alpha-hydroxyergocalciferol results in decreased secretion of protein:
- PTH (PMID 16221703)

Effects on cell and tissue processes:
- [22-hydroxycholesterol results in decreased xenobiotic metabolic process] which results in decreased hydroxylation of 1 alpha-hydroxyergocalciferol, in Adrenal Cortex, Mitochondria (PMID 24382416)
